EC 3.4.24.14: procollagen N-endopeptidase (BRENDA) (part 1 of 2)
Reaction: Cleaves the N-propeptide of collagen chain alpha1(I) at Pro-/-Gln and of alpha1(II) and alpha2(I) at Ala-/-Gln
Class: Hydrolases > Acting on peptide bonds (peptidases) > Metalloendopeptidases
Synonyms: Procollagen peptidase, procollagen N-terminal peptidase, procollagen aminopeptidase, aminoprocollagen peptidase, aminoterminal procollagen peptidase, procollagen aminoterminal protease, procollagen N-protease, procollagen N-terminal proteinase, type I/II procollagen N-proteinase, procollagen N-proteinase, ADAM-TS2, PC I-NP, pNPI, Procollagen I N-proteinase, Procollagen I/II amino-propeptide processing enzyme, Procollagen N-endopeptidase, ADAMTS-2, procollagen III N-endopeptidase, procollagen III N-proteinase, ADAMTS2, procollagen I/II N-endopeptidase, ADAMTS3, ADAMTS14, aminoprocollagen endopeptidase, ADAMTS 3, procollagen ADAMTS, ADAMTS proteinase

Leung, M.K.K.; Fessler, L.I.; Greenberg, D.B.; Fessler, J.H. Separate amino and carboxyl procollagen peptidases in chick embryo tendon (1979), J. Biol. Chem., 254, 224-232.
Organisms: Gallus gallus
Natural substrates and products: procollagen I + H2O -> ?; procollagen II + H2O -> ?
Substrates and products: procollagen I + H2O -> pCCollagen I + oligopeptide (product: partially processed procollagen containing only the C-propeptides); procollagen II + H2O -> pCCollagen II + oligopeptide (product: partially processed procollagen containing only the C-propeptides)
Inhibitors (-): 1,10-phenanthroline; EDTA
pH optimum: 7.5-8 (procollagen)
Stability: stable to repeated thawing

Hojima, Y.; Behta, B.; Romanic, A.M.; Prockop, D.J. Cadmium ions inhibit procollagen C-proteinase and cupric ions inhibit procollagen N-proteinase (1994), Matrix Biol., 14, 113-120.
Organisms: Gallus gallus
Natural substrates and products: procollagen I + H2O -> ?; procollagen II + H2O -> ?
Substrates and products: procollagen I + H2O -> pCCollagen I + oligopeptide (product: partially processed procollagen containing only the C-propeptides); procollagen II + H2O -> pCCollagen II + oligopeptide (product: partially processed procollagen containing only the C-propeptides)
Metals and ions: Ca2+ (required for maximal activity)
Inhibitors (-): 1,10-phenanthroline; Cd2+ (moderate inhibitor); Cu2+ (strong inhibitor); EDTA; Ni2+; Zn2+
Source tissue: sternum; tendon

Dombrowski, K.E.; Vogel, B.E.; Prockop, D.J. Mutations that alter the primary structure of type I procollagen have long-range effects on its cleavage by procollagen N-proteinase (1989), Biochemistry, 28, 7107-7112.
Organisms: Gallus gallus
Natural substrates and products: procollagen I + H2O -> ?; procollagen II + H2O -> ?
Substrates and products: procollagen I + H2O -> pCCollagen I + oligopeptide (not procollagen III; product: partially processed procollagen containing only the C-propeptides); procollagen II + H2O -> pCCollagen II + oligopeptide (product: partially processed procollagen containing only the C-propeptides)

Hojima, Y.; McKenzie, J.A.; Van der Rest, M.; Prockop, D.J. Type I procollagen N-proteinase from chick embryo tendons. Purification of a new 500-kDa form of the enzyme and identification of the catalytically active polypeptides (1989), J. Biol. Chem., 264, 11336-11345.
Organisms: Bos taurus, Gallus gallus
Natural substrates and products: procollagen I + H2O -> ? [Gallus gallus, Bos taurus]; procollagen II + H2O -> ? [Gallus gallus, Bos taurus]
Substrates and products: procollagen I + H2O -> pCCollagen I + oligopeptide (not procollagen III; product: partially processed procollagen containing only the C-propeptides) [Gallus gallus, Bos taurus]; procollagen II + H2O -> pCCollagen II + oligopeptide (product: partially processed procollagen containing only the C-propeptides) [Gallus gallus, Bos taurus]
Metals and ions: Ba2+ (increase of activity) [Gallus gallus, Bos taurus]; Ba2+ (70% as effective as Ca2+) [Gallus gallus]; Ca2+ (required for maximal activity) [Gallus gallus, Bos taurus]; Ca2+ (optimal activity at 5 to 10 mM) [Gallus gallus, Bos taurus]; Mg2+ (increase of activity) [Gallus gallus, Bos taurus]; Mg2+ (30% as effective as Ca2+) [Gallus gallus]; Mn2+ (increase of activity) [Gallus gallus, Bos taurus]; Mn2+ (70% as effective as Ca2+) [Gallus gallus]; Sr2+ (increase of activity) [Gallus gallus, Bos taurus]; Sr2+ (85% as effective as Ca2+) [Gallus gallus]
Inhibitors (-): 1,10-phenanthroline [Bos taurus]; 1,10-phenanthroline (100% inhibition at 1 mM) [Gallus gallus]; 2-mercaptoethanol [Bos taurus]; 2-mercaptoethanol (78% inhibition at 1 mM) [Gallus gallus]; concanavalin A [Bos taurus]; concanavalin A (74% inhibition at 50 micromol/ml) [Gallus gallus]; Cu2+ [Bos taurus]; Cu2+ (63% inhibition at 0.1 mM) [Gallus gallus]; EDTA [Bos taurus]; EDTA (100% inhibition at 7.5 mM) [Gallus gallus]; Fetal bovine serum [Bos taurus]; Fetal bovine serum (56% inhibition at concentration of 2%) [Gallus gallus]; heparan sulfate [Bos taurus]; heparan sulfate (50% inhibition at 0.05 micromol/ml) [Gallus gallus]; heparin (76% inhibition at 0.05 micromol/ml) [Bos taurus, Gallus gallus]; NaCl (40% inhibition at 0.3 M) [Gallus gallus]; Ni2+ [Bos taurus]; Ni2+ (42% inhibition at 0.1 mM) [Gallus gallus]; phosphate [Bos taurus]; phosphate (100% inhibition at 10 mM sodium phosphate) [Gallus gallus]; Poly-L-aspartate [Bos taurus]; Poly-L-aspartate (81% inhibition at 10 micromol/ml) [Gallus gallus]; Poly-L-glutamate [Bos taurus]; Poly-L-glutamate (89% inhibition at 10 micromol/ml) [Gallus gallus]; SDS [Bos taurus]; SDS (84% inhibition at 50 micromol/ml) [Gallus gallus]; Tris-HCl (80% inhibition at 0.3 M) [Gallus gallus]; Zn2+ [Bos taurus]; Zn2+ (92% inhibition at 0.1 mM) [Gallus gallus]
KM: 0.000054 mM for procollagen I [Gallus gallus]
kcat: 0.0967 s-1 for procollagen I [Gallus gallus]
Source tissue: skin [Bos taurus]; tendon [Gallus gallus, Bos taurus]
Post-translational modification: side-chain modification (glycoprotein) [Gallus gallus, Bos taurus]
Subunits: oligomer (SDS-PAGE) [Gallus gallus]
Molecular weight: 500000 Da (gel filtration) [Gallus gallus, Bos taurus]
pH optimum: 7.9-8.3 (procollagen I) [Gallus gallus]
pH range: 5.5 (inactive below, procollagen I as substrate) [Gallus gallus, Bos taurus]; 6.8-9.5 (procollagen I as substrate, 20% of optimum activity at pH 6.8 and pH 9.5) [Gallus gallus]
pH stability: 5.5-10 (type I/II procollagen N-proteinase) [Gallus gallus]
Stability: Ca2+ stabilizes [Gallus gallus, Bos taurus]
Storage: 4 to -20°C, 0.05 M Tris-HCl, 0.75 M NaCl, 0.02% Brij 35, 0.01% NaN3, pH 7.5, 1-2 months, 90% activity recovered [Gallus gallus]

Dombrowski, K.E.; Prockop, D.J. Cleavage of type I and type II procollagens by type I/II procollagen N-proteinase. Correlation of kinetic constants with the predicted conformations of procollagen substrates (1988), J. Biol. Chem., 263, 16545-16552.
Organisms: Gallus gallus
Natural substrates and products: procollagen I + H2O -> ?; procollagen II + H2O -> ?
Substrates and products: procollagen I + H2O -> pCCollagen I + oligopeptide (not procollagen III; product: partially processed procollagen containing only the C-propeptides); procollagen II + H2O -> pCCollagen II + oligopeptide (product: partially processed procollagen containing only the C-propeptides)
KM: 0.000178 mM for procollagen I (procollagen I from human); 0.000181 mM for procollagen I (procollagen I from chicken); 0.000225 mM for procollagen II

Dombrowski, K.E.; Sheats, J.E.; Prockop, D.J. Iron-containing metallocenes as active site directed inhibitors of the proteinase that cleaves the NH2-terminal propeptides from type I procollagen (1986), Biochemistry, 25, 4302-4309.
Organisms: Gallus gallus
Natural substrates and products: procollagen I + H2O -> ?; procollagen II + H2O -> ?
Substrates and products: procollagen I + H2O -> pCCollagen I + oligopeptide (not procollagen III; product: partially processed procollagen containing only the C-propeptides); procollagen I + H2O -> pCCollagen I + oligopeptide (not procollagen IV; product: partially processed procollagen containing only the C-propeptides); procollagen II + H2O -> pCCollagen II + oligopeptide (product: partially processed procollagen containing only the C-propeptides)
Metals and ions: Ca2+ (required for maximal activity)
Inhibitors (-): EDTA; ferrocene derivatives

Tanzawa, K.; Berger, J.; Prockop, D.J. Type I procollagen N-proteinase from whole chick embryos. Cleavage of a homotrimer of pro-alpha 1(I) chains and the requirement for procollagen with a triple-helical conformation (1985), J. Biol. Chem., 260, 1120-1126.
Organisms: Gallus gallus
Natural substrates and products: procollagen I + H2O -> ?; procollagen II + H2O -> ?
Substrates and products: procollagen I + H2O -> pCCollagen I + oligopeptide (substrate must be in native state; product: partially processed procollagen containing only the C-propeptides); procollagen II + H2O -> pCCollagen II + oligopeptide (substrate must be in native state; product: partially processed procollagen containing only the C-propeptides)
Metals and ions: Ca2+ (required for maximal activity); Ca2+ (50% increase of activity between 2.5 and 20 mM)
Inhibitors (-): 2,2'-dipyridyl (93% inhibition at 10 mM); dithiothreitol (88% inhibition at 1 mM); EDTA (100% inhibition at 10 mM)
Molecular weight: 320000 Da (gel filtration)
pH optimum: 7.4-9 (procollagen I)
pH range: 6 (inactive below, procollagen I as substrate); 7-9.3 (procollagen I as substrate, more than 50% of optimum activity)
Temperature optimum: 36 °C (procollagen I as substrate)
Temperature range: 47 °C (inactive above, procollagen I as substrate)
Thermal stability: 45 °C (90% of activity recovered after 30 min, 83% of activity recovered after 90 min); 48 °C (75% of activity recovered after 30 min)
Stability: Ca2+ stabilizes

Prockop, D.L.; Sieron, A.L.; Li, S.W. Procollagen N-proteinase and procollagen C-proteinase. Two unusual metalloproteinases that are essential for procollagen processing probably have important roles in development and cell signaling (1998), Matrix Biol., 16, 399-408.
Organisms: Bos taurus, Gallus gallus
Natural substrates and products: procollagen I + H2O -> ? [Gallus gallus, Bos taurus]; procollagen II + H2O -> ? [Gallus gallus, Bos taurus]
Substrates and products: procollagen I + H2O -> pCCollagen I + oligopeptide (not procollagen III; product: partially processed procollagen containing only the C-propeptides) [Gallus gallus, Bos taurus]; procollagen I + H2O -> pCCollagen I + oligopeptide (substrate must be in native state; product: partially processed procollagen containing only the C-propeptides) [Gallus gallus, Bos taurus]; procollagen II + H2O -> pCCollagen II + oligopeptide (substrate must be in native state; product: partially processed procollagen containing only the C-propeptides) [Gallus gallus, Bos taurus]
Metals and ions: Ca2+ (required for maximal activity) [Gallus gallus, Bos taurus]; Zn2+ [Gallus gallus]; Zn2+ (protein contains Zn2+ binding sequence) [Bos taurus]
Source tissue: tendon [Gallus gallus, Bos taurus]

Tuderman, L.; Prockop, D.J. Procollagen N-proteinase. Properties of the enzyme purified from chick embryo tendons (1982), Eur. J. Biochem., 125, 545-549.
Organisms: Gallus gallus
Natural substrates and products: procollagen I + H2O -> ?; procollagen II + H2O -> ?
Substrates and products: pNcollagen I + H2O -> ?; procollagen I + H2O -> pCCollagen I + oligopeptide (not procollagen III; product: partially processed procollagen containing only the C-propeptides); procollagen I + H2O -> pCCollagen I + oligopeptide (not procollagen IV; product: partially processed procollagen containing only the C-propeptides); procollagen I + H2O -> pCCollagen I + oligopeptide (substrate must be in native state; product: partially processed procollagen containing only the C-propeptides); procollagen II + H2O -> pCCollagen II + oligopeptide (substrate must be in native state; product: partially processed procollagen containing only the C-propeptides)
Metals and ions: Ca2+ (required for maximal activity)
Inhibitors (-): 1,10-phenanthroline (45% inhibition at 0.1 mM); 2,2'-dipyridyl (57% inhibition at 1 mM); 2-mercaptoethanol (81% inhibition at 1150 mM); Co2+; Cu2+; dithiothreitol (77% inhibition at 0.5 mM); EDTA (100% inhibition at 2.5 mM); Fe2+; Mg2+ (64% inhibition at 5 mM); Mn2+ (49% inhibition at 5 mM); Pb2+; Zn2+
KM: 0.0003-0.0005 mM for pNcollagen I
Source tissue: tendon

Prockop, D.J.; Tuderman, L. Posttranslational enzymes in the biosynthesis of collagen: extracellular enzymes (1982), Methods Enzymol., 82, 305-319.
Organisms: Bos taurus, Gallus gallus
Natural substrates and products: procollagen I + H2O -> ? [Gallus gallus, Bos taurus]; procollagen II + H2O -> ? [Gallus gallus, Bos taurus]
Substrates and products: procollagen I + H2O -> pCCollagen I + oligopeptide (product: partially processed procollagen containing only the C-propeptides) [Gallus gallus, Bos taurus]; procollagen II + H2O -> pCCollagen II + oligopeptide (product: partially processed procollagen containing only the C-propeptides) [Gallus gallus, Bos taurus]
Metals and ions: Ca2+ (required for maximal activity) [Gallus gallus, Bos taurus]
Localisation: extracellular [Gallus gallus]
Source tissue: skin [Bos taurus]; tendon [Gallus gallus, Bos taurus]

Arnold, W.V.; Fertala, A.; Sieron, A.L.; Hattori, H.; Mechling, D.; Bächinger, H.P.; Prockop.D.L. Recombinant procollagen II: Deletion of D period segments identifies sequences that are required for helix stabilization and generates a temperature-sensitive N-proteinase cleavage site (1998), J. Biol. Chem., 273, 31822-31828.
Organisms: Bos taurus, Gallus gallus
Natural substrates and products: procollagen I + H2O -> ? [Gallus gallus, Bos taurus]; procollagen II + H2O -> ? [Gallus gallus, Bos taurus]
Substrates and products: procollagen I + H2O -> pCCollagen I + oligopeptide (product: partially processed procollagen containing only the C-propeptides) [Gallus gallus, Bos taurus]; procollagen II + H2O -> pCCollagen II + oligopeptide (product: partially processed procollagen containing only the C-propeptides) [Bos taurus]; procollagen II + H2O -> pCCollagen II + oligopeptide (cleavage of abnormal procollagen II; product: partially processed procollagen containing only the C-propeptides) [Gallus gallus]
Source tissue: tendon [Gallus gallus, Bos taurus]

Nusgens, B.; Lapiere, C.M. A simplified procedure for measuring amino-procollagen peptidase type I (1979), Anal. Biochem., 95, 406-412.
Organisms: Bos taurus, Gallus gallus
Natural substrates and products: procollagen I + H2O -> ? [Gallus gallus, Bos taurus]; procollagen II + H2O -> ? [Gallus gallus, Bos taurus]
Substrates and products: pNcollagen -> pCCollagen + oligopeptide [Gallus gallus, Bos taurus]; pNcollagen, carboxymethylated + H2O -> ? (pN collagen is collagen containing the N-terminal pro- peptide only) [Bos taurus]; procollagen I + H2O -> pCCollagen I + oligopeptide (product: partially processed procollagen containing only the C-propeptides) [Gallus gallus, Bos taurus]; procollagen II + H2O -> pCCollagen II + oligopeptide (product: partially processed procollagen containing only the C-propeptides) [Gallus gallus, Bos taurus]
KM: 0.0028 mM for pNcollagen, carboxymethylated [Bos taurus]
Source tissue: skin [Bos taurus]

Tuderman, L.; Kivirikko, K.I.; Prockop, D.J. Partial purification and characterization of a neutral protease which cleaves the N-terminal propeptides from procollagen (1978), Biochemistry, 17, 2948-2954.
Organisms: Gallus gallus
Natural substrates and products: procollagen I + H2O -> ?; procollagen II + H2O -> ?
Substrates and products: procollagen I + H2O -> pCCollagen I + oligopeptide (substrate must be in native state; product: partially processed procollagen containing only the C-propeptides); procollagen II + H2O -> pCCollagen II + oligopeptide (substrate must be in native state; product: partially processed procollagen containing only the C-propeptides)
Metals and ions: Ca2+ (required for maximal activity); Mg2+; Mn2+
Inhibitors (-): EDTA
Post-translational modification: side-chain modification (glycoprotein)
Molecular weight: 320000 Da (gel filtration)
pH optimum: 7.4 (procollagen I)
pH range: 5.5 (inactive below, procollagen I as substrate); 6.6-8.8 (procollagen I as substrate, 50% of optimum activity at pH 6.6 and pH 8.8)
Purification: partial

Kohn, L.D.; Isersky, C.; Zupnik, J.; Lenaers, A.; Lee, G.; Lapiere, C.M. Calf tendon procollagen peptidase: its purification and endopeptidase mode of action (1974), Proc. Natl. Acad. Sci. USA, 71, 40-44.
Organisms: Bos taurus
Natural substrates and products: procollagen I + H2O -> ?; procollagen II + H2O -> ?
Substrates and products: procollagen I + H2O -> pCCollagen I + oligopeptide (product: partially processed procollagen containing only the C-propeptides); procollagen II + H2O -> pCCollagen II + oligopeptide (product: partially processed procollagen containing only the C-propeptides); propeptide of collagen alpha-1 chain + H2O -> ?; propeptide of collagen alpha-2 chain + H2O -> ?
Inhibitors (-): 2-mercaptoethanol; glutathione; Mg2+; Mn2+; p-hydroxymercuribenzoate
KM: 0.001 mM for propeptide of collagen alpha-1 chain; 0.001 mM for propeptide of collagen alpha-2 chain
Source tissue: tendon
pH optimum: 7-7.5 (procollagen I)

Hojima, Y.; Morgelin, M.M.; Engel, J.; Boutillon, M.M.; Van der Rest, M.; McKenzie, J.; Chen, G.C.; Rafi, N.; Romanic, A.M.; Prockop, D.J. Characterization of type I procollagen N-proteinase from fetal bovine tendon and skin. Purification of the 500-kilodalton form of the enzyme from bovine tendon (1994), J. Biol. Chem., 269, 11381-11390.
Organisms: Bos taurus
Natural substrates and products: procollagen I + H2O -> ?; procollagen II + H2O -> ?
Substrates and products: procollagen I + H2O -> pCCollagen I + oligopeptide (not procollagen III; product: partially processed procollagen containing only the C-propeptides); procollagen II + H2O -> pCCollagen II + oligopeptide (product: partially processed procollagen containing only the C-propeptides)
Metals and ions: Ba2+ (increase of activity); Ca2+ (required for maximal activity); Mg2+ (increase of activity); Mn2+ (increase of activity); Sr2+ (increase of activity)
Inhibitors (-): 1,10-phenanthroline (100% inhibition at 1 mM); 2-mercaptoethanol (26% inhibition at 1 mM); ammonium persulfate (94% inhibition at 10 micromol/ml); Co2+ (20% inhibition at 0.01 mM); concanavalin A (91% inhibition at 50 micromol/ml); Cu2+ (60% inhibition at 0.01 mM); EDTA (100% inhibition at 7.5 mM); Fetal bovine serum (34% inhibition at concentration of 2%); heparan sulfate (38% inhibition at 0.5 micromol/ml); heparin (52-58% inhibition at 0.05 micromol/ml); Ni2+ (19% inhibition at 0.01 mM); phosphate (,46% inhibition at 2 mM); Poly-L-aspartate (24% inhibition at 50 micromol/ml); Poly-L-glutamate (40% inhibition at 50 micromol/ml); SDS (79% inhibition at 50 micromol/ml); Zn2+ (73% inhibition at 0.01 mM)
KM: 0.000035 mM for procollagen I
kcat: 0.08 s-1 for procollagen I
Source tissue: skin; tendon
Post-translational modification: side-chain modification (glycoprotein)
Molecular weight: 500000 Da (gel filtration)
pH optimum: 8.3 (procollagen I)
pH range: 5.5 (inactive below, procollagen I as substrate); 6.7-9.5 (procollagen I as substrate, 45% of optimum activity at pH 6.7 and pH 9.5)
pH stability: 6.7-9.6
Thermal stability: 40 °C (90% of activity recovered after 60 min); 55 °C (10% of activity recovered after 60 min)
Stability: 50% loss of activity upon lyophilization; Ca2+ stabilizes
Storage: 25°C, 2 days, stable
Purification: from tendon; partially from skin

Colige, A.; Beschin, A.; Damyn, B.; Goebels, Y.; Van Beeumen, J.; Nusgens, B.V.; Lapiere, C.M. Characterization and partial amino acid sequencing of a 107-kDa procollagen I N-proteinase purified by affinity chromatography on immobilized type XIV collagen (1995), J. Biol. Chem., 270, 16725-16730.
Organisms: Bos taurus
Natural substrates and products: procollagen I + H2O -> ?; procollagen II + H2O -> ?
Substrates and products: procollagen I + H2O -> pCCollagen I + oligopeptide (not procollagen III; product: partially processed procollagen containing only the C-propeptides); procollagen II + H2O -> pCCollagen II + oligopeptide (product: partially processed procollagen containing only the C-propeptides)
KM: 0.00018 mM for procollagen I (pH 7.5, 0.2 M NaCl, 20°C); 0.000237 mM for procollagen I (pH 7.2, 0.2 M NaCl, 35°C); 0.0003 mM for procollagen I (pH 7.5, 0.2 M NaCl, 30°C); 0.000435 mM for procollagen I (pH 7.5, 0.2 M NaCl, 35°C); 0.000975 mM for procollagen I (pH 8.3, 0.4 M NaCl, 35°C); 0.00298 mM for procollagen I (pH 8.3, 0.2 M NaCl, 35°C); 0.003405 mM for procollagen I (pH 7.2, 0.4 M NaCl, 35°C)
Source tissue: skin
Subunits: monomer (1* 107000, SDS-PAGE)
Molecular weight: 130000 Da (gel filtration)

Kadler, E.K.; Lightfoot, S.J.; Watson, R.B. Procollagen N-peptidases: procollagen N-proteinases (1995), Methods Enzymol., 248, 756-771.
Organisms: Bos taurus, Gallus gallus
Natural substrates and products: procollagen I + H2O -> ? [Gallus gallus, Bos taurus]; procollagen II + H2O -> ? [Gallus gallus, Bos taurus]
Substrates and products: pNcollagen -> pCCollagen + oligopeptide [Gallus gallus, Bos taurus]; procollagen I + H2O -> pCCollagen I + oligopeptide (product: partially processed procollagen containing only the C-propeptides) [Gallus gallus, Bos taurus]; procollagen II + H2O -> pCCollagen II + oligopeptide (product: partially processed procollagen containing only the C-propeptides) [Gallus gallus, Bos taurus]
Metals and ions: Ca2+ (required for maximal activity) [Gallus gallus, Bos taurus]; Zn2+ (required for full activity) [Gallus gallus, Bos taurus]
Source tissue: tendon [Gallus gallus, Bos taurus]

Lightfoot, S.J.; Holmes, D.F.; Brass, A.; Grant, M.; Byers, P.H.; Kadler, K.E. Type I procollagens containing substitutions of aspartate, arginine, and cysteine for glycine in the pro alpha 1 (I) chain are cleaved slowly by N-proteinase, but only the cysteine substitution introduces a kink in the molecule (1992), J. Biol. Chem., 267, 25521-25528.
Organisms: Gallus gallus
Natural substrates and products: procollagen I + H2O -> ?; procollagen II + H2O -> ?
Substrates and products: procollagen I + H2O -> pCCollagen I + oligopeptide (cleavage of abnormal procollagen I; product: partially processed procollagen containing only the C-propeptides); procollagen II + H2O -> pCCollagen II + oligopeptide (product: partially processed procollagen containing only the C-propeptides)
Source tissue: tendon

Colige, A.; Li, S.W.; Sieron, A.L.; Nusgens, B.V.; Prockop, D.J. cDNA cloning and expression of bovine procollagen I N-proteinase: a new member of the superfamily of zinc-metalloproteinases with binding sites for cells and other matrix components (1997), Proc. Natl. Acad. Sci. USA, 94, 2374-2379.
Organisms: Bos taurus
Protein: ADAMTS2 (P79331)
Natural substrates and products: procollagen I + H2O -> ?; procollagen II + H2O -> ?
Substrates and products: procollagen I + H2O -> pCCollagen I + oligopeptide (product: partially processed procollagen containing only the C-propeptides); procollagen II + H2O -> pCCollagen II + oligopeptide (product: partially processed procollagen containing only the C-propeptides)
Metals and ions: Zn2+ (protein contains Zn2+ binding sequence)
Source tissue: skin
Cloning: recombinant expression in human tumor cell line HT-1080

Wang, W.M.; Ge, G.; Lim, N.H.; Nagase, H.; Greenspan, D.S. TIMP-3 inhibits the procollagen N-proteinase ADAMTS-2 (2006), Biochem. J., 398, 515-519.
Organisms: Homo sapiens
Substrates and products: procollagen I + H2O -> pCCollagen I + oligopeptide; procollagen II + H2O -> pCCollagen II + oligopeptide
Inhibitors (-): not inhibited by TIMP-1, TIMP-2 and TIMP-4; TIMP-3 (inhibits ADAMTS-2 in vitro in the presence of procollagen I and II, addition of heparin enhances the ability of TIMP-3 to inhibit the enzyme)
Ki: 0.16 mM for TIMP-3 (in the presence of heparin); 0.602 mM for TIMP-3 (in the absence of heparin)
Molecular weight: 118000 Da (immunoprecipitation, truncated form); 132000 Da (immunoprecipitation, full-length mature form)
Names used: ADAMTS-2; procollagen N-proteinase

Colige, A. Procollagen III N-proteinase (2004), Handbook of Proteolytic Enzymes(Barrett,A. J. ,Rawlings,N. D. ,Woessner,J. F. ,Eds. )Academic Press, 1, 458-460.
Organisms: Bos taurus, Homo sapiens
Substrates and products: no cleavage of heat-denatured procollagen III [Bos taurus]; procollagen I + H2O -> pCCollagen I + oligopeptide (processing of either type I/II or type III procollagen) [Bos taurus]; procollagen II + H2O -> pCCollagen II + oligopeptide [Bos taurus]; procollagen III + H2O -> pCCollagen III + oligopeptide (removes the N-terminal propeptide from the native procollagen III, ADAMTS2 purified from skin is unable to process type III procollagen despite its activity on type I procollagen) [Bos taurus]
Metals and ions: Ca2+ (required for activity) [Bos taurus]
Inhibitors (-): metal chelator (potent inhibitor) [Bos taurus]; not inhibited by serine protease inhibitors, lysine or serum [Bos taurus]; Reducing agent (potent inhibitor) [Bos taurus]
Source tissue: aortic smooth muscle [Bos taurus]; fibroblast [Bos taurus]; placenta [Homo sapiens]; skin [Bos taurus]; tendon [Bos taurus]
Molecular weight: 72000 Da (gel filtration) [Bos taurus]
pH optimum: 7.5 [Bos taurus]
Purification: 400-6000fold purified by ammonium sulfate precipitation, concanavalin A and heparin-Sepharose chromatography and affinity chromatography [Bos taurus]; partially purified [Homo sapiens]
Application: ADAMTS2 diplays procollagen III N-endopeptidase activity, proteolytic processing of ADAMTS2 may generate fragments displaying specifically either procollagen I/II or procollagen III N-endopeptidase acitvity [Bos taurus]
Names used: ADAMTS2 [Homo sapiens, Bos taurus]; procollagen III N-endopeptidase [Homo sapiens, Bos taurus]; procollagen III N-proteinase [Homo sapiens, Bos taurus]

Colige, A. Procollagen N-endopeptidase, ADAMTS2 (2004), Handbook of Proteolytic Enzymes(Barrett,A. J. ,Rawlings,N. D. ,Woessner,J. F. ,Eds. )Academic Press, 1, 737-740.
Organisms: Bos taurus, Gallus gallus, Homo sapiens
Substrates and products: no cleavage of native procollagen III or collagen XIV, recombinant ADAMTS2 produced in 293 cells can process the N-propeptide of procollagen III in vitro [Bos taurus]; procollagen I + H2O -> pCCollagen I + oligopeptide (removal of the N-terminal propeptide, cleavage of the substrate in native conformation but not after heat denaturation) [Bos taurus]; procollagen II + H2O -> pCCollagen II + oligopeptide (removal of the N-terminal propeptide, cleavage of the substrate in native conformation but not after heat denaturation) [Bos taurus]
Metals and ions: Ca2+ (required for activity) [Bos taurus]
Activators (+): Dextran sulfate (increases rate of cleavage about 4fold) [Bos taurus]
Inhibitors (-): Cd2+ (potent inhibitor) [Bos taurus]; concanavalin A (potent inhibitor) [Bos taurus]; Cu2+ (potent inhibitor) [Bos taurus]; heparan sulfate (potent inhibitor) [Bos taurus]; heparin (potent inhibitor) [Bos taurus]; metal chelator (potent inhibitor) [Bos taurus]; not inhibited by serine proteinase inhibitor [Bos taurus]; SDS (potent inhibitor) [Bos taurus]; Zn2+ (potent inhibitor) [Bos taurus]
KM: 0.435 mM for procollagen I (pH 7.5, 2 mM CaCl2, 35°C) [Bos taurus]
Source tissue: bone [Bos taurus]; brain [Bos taurus]; embryo [Gallus gallus]; eye [Bos taurus]; liver [Bos taurus]; skin [Bos taurus]; tendon [Bos taurus]
Variants: ADAMTS2 mutated at the furin-cleavage site separating the pro domain and the metalloprotease domain lacks enzymatic activity [Bos taurus]
Molecular weight: 107000 Da (chromatography) [Bos taurus]
Purification: purified 1000-16000fold to near homogeneity by different chromatographies [Bos taurus]
Names used: ADAMTS2 [Gallus gallus, Homo sapiens, Bos taurus]; Procollagen I N-proteinase [Gallus gallus, Homo sapiens, Bos taurus]; procollagen I/II N-endopeptidase [Gallus gallus, Homo sapiens, Bos taurus]; procollagen N-protease [Gallus gallus, Homo sapiens, Bos taurus]; procollagen N-proteinase [Gallus gallus, Homo sapiens, Bos taurus]; Procollagen peptidase [Gallus gallus, Homo sapiens, Bos taurus]

Colige, A.; Ruggiero, F.; Vandenberghe, I.; Dubail, J.; Kesteloot, F.; Van Beeumen, J.; Beschin, A.; Brys, L.; Lapiere, C.M.; Nusgens, B. Domains and maturation processes that regulate the activity of ADAMTS-2, a metalloproteinase cleaving the aminopropeptide of fibrillar procollagens types I-III and V (2005), J. Biol. Chem., 280, 34397-34408.
Organisms: Bos taurus
Substrates and products: procollagen I + H2O -> pCCollagen I + oligopeptide; procollagen V + H2O -> pCCollagen V + oligopeptide (processes the aminopropetide at the end of the variable domain, cleavage sequence is different from previously described sites for ADAMTS-2)
Inhibitors (-): alpha2-Macroglobulin
Variants: removal of the PNP domain, which significantly increases enzyme activity, removal of the fourth and the second TSPI repeats, which represses the enzymatic activity, no activity when lacking the central domain or mutated at the catalytic site, mutation of the potential cleavage site by furin strongly represses, but not abolishes enzyme activity, removal of adjacent domains completely suppresses activity, use of chimeric enzyme shows significant level of activity only when the metalloprotease domain or the other central domains are present, replacement of the C-terminal domains by GON-1 or ADAMTS-14 results in reduced activity
Molecular weight: 177000 Da (immunoprecipitation, full size enzyme after removal of the signal peptide)
Cloning: subcloned in a pCDNA3 vector, expression in HT1080, W126, COS, Balb, MCF7, SaOS2 and 293EBNA cells
Names used: ADAMTS-2

Hultstroem, M.; Leh, S.; Skogstrand, T.; Iversen, B.M. Upregulation of tissue inhibitor of metalloproteases-1 (TIMP-1) and procollagen-N-peptidase in hypertension-induced renal damage (2008), Nephrol. Dial. Transplant., 23, 896-903.
Organisms: Rattus rattus

Langsjoe, T.K.; Arita, M.; Helminen, H.J. Cartilage collagen fibril network in newborn transgenic mice analyzed by electron microscopic stereology (2009), Cells Tissues Organs, 190, 209-218.
Organisms: Mus musculus
Natural substrates and products: type I procollagen + H2O -> ?; type II procollagen + H2O -> ?
Function: malfunction (mice with inactivation of both alleles of procollagen N-proteinase (ADAMTS-2) exhibit no difference between knockout mice and their wild type littermates)
Names used: ADAMTS-2; procollagen N-proteinase

Canty-Laird, E.G.; Lu, Y.; Kadler, K.E. Stepwise proteolytic activation of type I procollagen to collagen within the secretory pathway of tendon fibroblasts in situ (2012), Biochem. J., 441, 707-717.
Organisms: Gallus gallus
Natural substrates and products: procollagen I + H2O -> pCCollagen I + oligopeptide
Inhibitors (-): decanoyl-Arg-Val-Lys-Arg-chloromethylketone
Function: metabolism (the N-propeptides of collagen are removed first, most probably in the Golgi or in the ERGIC (ER-Golgi intermediate compartment). In contrast, the C-propeptides are cleaved in a post-Golgi compartment)
Localisation: endoplasmic reticulum (brefeldin A treatment of tendon explant cultures shows that N-proteinase activity is present in the resulting fused ER (endoplasmic reticulum)-Golgi compartment)
Source tissue: tendon (metatarsal tendons obtained from E13 chick embryos)
Names used: procollagen N-proteinase